Organism: Staphylococcus aureus (strain N315)

Member: UTP--glucose-1-phosphate uridylyltransferase, gene gtaB (SA2288), UniProt Q7A3J9, EC 2.7.7.9
  alpha-D-glucose 1-phosphate + UTP + H(+) = UDP-alpha-D-glucose + diphosphate [RHEA:19889]
  Function: Catalyzes the formation of UDP-glucose from glucose-1-phosphate and UTP. This is an intermediate step in the biosynthesis of diglucosyl-diacylglycerol (Glc2-DAG), i.e. the predominant glycolipid found in the S.aureus membrane, which is also used as a membrane anchor for lipoteichoic acid (LTA) (By similarity).
Member: Phosphoglucomutase, gene pgcA (SA2279), UniProt Q7A3K7, EC 5.4.2.2
  alpha-D-glucose 1-phosphate = alpha-D-glucose 6-phosphate [RHEA:23536]
  Cofactors: Mg(2+)
Member: Processive diacylglycerol beta-glucosyltransferase, gene ugtP (SA0875), UniProt Q7A6D2, EC 2.4.1.315
  a 1,2-diacyl-3-O-(beta-D-glucopyranosyl)-sn-glycerol + UDP-alpha-D-glucose = a 1,2-diacyl-3-O-(beta-D-Glc-(1->6)-beta-D-Glc)-sn-glycerol + UDP + H(+) [RHEA:39031]
  a 1,2-diacyl-sn-glycerol + UDP-alpha-D-glucose = a 1,2-diacyl-3-O-(beta-D-glucopyranosyl)-sn-glycerol + UDP + H(+) [RHEA:17285]
  Location: Cell membrane
  Function: Processive glucosyltransferase involved in the biosynthesis of both the bilayer- and non-bilayer-forming membrane glucolipids. Is able to successively transfer two glucosyl residues to diacylglycerol (DAG), thereby catalyzing the formation of beta-monoglucosyl-DAG (3-O-(beta-D-glucopyranosyl)-1,2-diacyl-sn-glycerol) and beta-diglucosyl-DAG (3-O-(beta-D-glucopyranosyl-beta-(1->6)-D-glucopyranosyl)-1,2-diacyl-sn-glycerol). Beta-diglucosyl-DAG is the predominant glycolipid found in Bacillales and is also used as a membrane anchor for lipoteichoic acid (LTA).
  Evidence for the pathway: by sequence model

Pathway: diglucosyl-diacylglycerol biosynthesis (glycolipid metabolism) in Staphylococcus aureus (strain N315).
